Lipoprotein biosynthesis (signal peptide cleavage) in Dehalococcoides mccartyi (strain ATCC BAA-2100 / JCM 16839 / KCTC 5957 / BAV1)

Class: Protein modification

Member: Lipoprotein signal peptidase, gene lspA (DehaBAV1_1185), UniProt A5FPV7, EC 3.4.23.36
  Release of signal peptides from bacterial membrane prolipoproteins. Hydrolyzes -Xaa-Yaa-Zaa-|-(S,diacylglyceryl)Cys-, in which Xaa is hydrophobic (preferably Leu), and Yaa (Ala or Ser) and Zaa (Gly or Ala) have small, neutral side chains.
  Location: Cell membrane; Multi-pass membrane protein
  Evidence for the pathway: by sequence model
